Adam7 (MGI:MGI:107247)
Organism: Mus musculus
Type: Gene Ontology causal activity model

Annotated activities:
- Adam7 has endopeptidase activity [direct assay: PMID 15574878]
Other statements:
- Adam7 (located in plasma membrane) [direct assay: PMID 15883027]